Pathway figure: Proposed pathway for the interaction between estrogen receptor (ER)A and growth factor (GF) signaling pathways and regulation by estradiol (E2) and genistein (Gen)
Paper: Receptor Tyrosine Kinases and Their Hormonal Regulation in Uterine Leiomyoma. Linda Yu, et al. Semin Reprod Med. ;28(3):250-259. PMC3183573, F6

Caption: Proposed pathway for the interaction between estrogen receptor (ER)α and growth factor (GF) signaling pathways and regulation by estradiol (E2) and genistein (Gen). We propose that Gen binds to ERα and induces interactions between ERα and insulin-like growth factor I receptor (IGF-IR), leading to early phosphorylation of Shc (P-Shc) and mitogen-activated protein kinase (MAPK), with subsequent activation of ER at Ser 118 sites resulting in enhanced ER transcriptional activity and upregulation of IGF-I expression resulting in a positive feedback regulatory mechanism and/or autocrine mechanism that stimulates UtLM cell proliferation. Also IGF-I can bind to IGF-IR, and in turn activate the MAPK pathway through a Shc/Grb-2 pathway, which can result in proliferation and also phosphorylation of ERα at serine 118. The pentagons represent possible novel sites that can be targeted for the treatment of symptomatic fibroids. GDP, guanosine diphosphate; GTP, guanosine triphosphate.
